Organism: Yersinia pestis

Member: Malonyl-[acyl-carrier protein] O-methyltransferase, gene bioC (YPO1153), UniProt Q7CH67, EC 2.1.1.197
  malonyl-[ACP] + S-adenosyl-L-methionine = malonyl-[ACP] methyl ester + S-adenosyl-L-homocysteine [RHEA:17105]
  Function: Converts the free carboxyl group of a malonyl-thioester to its methyl ester by transfer of a methyl group from S-adenosyl-L-methionine (SAM). It allows to synthesize pimeloyl-ACP via the fatty acid synthetic pathway.
  Evidence for the pathway: by sequence model
Member: 8-amino-7-oxononanoate synthase, gene bioF (YPO1152), UniProt Q7CH66, EC 2.3.1.47
  6-carboxyhexanoyl-[ACP] + L-alanine + H(+) = (8S)-8-amino-7-oxononanoate + holo-[ACP] + CO2 [RHEA:42288]
  Cofactors: pyridoxal 5'-phosphate
  Evidence for the pathway: by sequence model
Member: Pimeloyl-[acyl-carrier protein] methyl ester esterase, gene bioH (YPO0129), UniProt Q74Y45, EC 3.1.1.85
  6-carboxyhexanoyl-[ACP] methyl ester + H2O = 6-carboxyhexanoyl-[ACP] + methanol + H(+) [RHEA:42700]
  Location: Cytoplasm
  Function: The physiological role of BioH is to remove the methyl group introduced by BioC when the pimeloyl moiety is complete. It allows to synthesize pimeloyl-ACP via the fatty acid synthetic pathway through the hydrolysis of the ester bonds of pimeloyl-ACP esters.
  Evidence for the pathway: by sequence model

Sub-pathway: biotin from 7,8-diaminononanoate
Step 1 of 2: ATP-dependent dethiobiotin synthetase BioD 1, gene bioD1 (YPO1154), UniProt Q8ZGW9, EC 6.3.3.3
  (7R,8S)-7,8-diammoniononanoate + CO2 + ATP = (4R,5S)-dethiobiotin + ADP + phosphate + 3 H(+) [RHEA:15805]
  Cofactors: Mg(2+)
  Location: Cytoplasm
  Evidence for the pathway: by sequence model
Step 1 of 2: ATP-dependent dethiobiotin synthetase BioD 2, gene bioD2 (YPO2269), UniProt P69953, EC 6.3.3.3
  (7R,8S)-7,8-diammoniononanoate + CO2 + ATP = (4R,5S)-dethiobiotin + ADP + phosphate + 3 H(+) [RHEA:15805]
  Cofactors: Mg(2+)
  Location: Cytoplasm
  Function: Catalyzes a mechanistically unusual reaction, the ATP-dependent insertion of CO2 between the N7 and N8 nitrogen atoms of 7,8-diaminopelargonic acid (DAPA, also called 7,8-diammoniononanoate) to form a ureido ring.
  Evidence for the pathway: by sequence model
Step 2 of 2: Biotin synthase, gene bioB (YPO1151), UniProt Q7CH65, EC 2.8.1.6
  (4R,5S)-dethiobiotin + (sulfur carrier)-SH + 2 reduced [2Fe-2S]-[ferredoxin] + 2 S-adenosyl-L-methionine = (sulfur carrier)-H + biotin + 2 5'-deoxyadenosine + 2 L-methionine + 2 oxidized [2Fe-2S]-[ferredoxin] [RHEA:22060]
  Cofactors: [4Fe-4S] cluster, [2Fe-2S] cluster
  Evidence for the pathway: by sequence model

Pathway: biotin biosynthesis (cofactor biosynthesis) in Yersinia pestis.
